MetaCyc pathway class: Organic Solute Biosynthesis

ModelSEED biochemistry holds 46 reactions in this class.

Broader classes: Metabolic Regulator Biosynthesis

Narrower classes: Dimethylsulfoniopropanoate Biosynthesis; Glucosylglycerate Biosynthesis; Mannosylglucosylglycerate Biosynthesis; Mannosylglycerate Biosynthesis; Trehalose Biosynthesis

Pathways whose reactions all fall in this class (18):
- di-myo-inositol phosphate biosynthesis (5 reactions)
- dimethylsulfoniopropanoate biosynthesis I (Wollastonia) (3 reactions)
- dimethylsulfoniopropanoate biosynthesis II (Spartina) (4 reactions)
- dimethylsulfoniopropanoate biosynthesis III (algae) (5 reactions)
- glucosylglycerate biosynthesis I (2 reactions)
- glucosylglycerate biosynthesis II (1 reactions)
- mannosylglucosylglycerate biosynthesis I (4 reactions)
- mannosylglucosylglycerate biosynthesis II (2 reactions)
- mannosylglycerate biosynthesis I (2 reactions)
- mannosylglycerate biosynthesis II (2 reactions)
- N-acetylglutaminylglutamine amide biosynthesis (2 reactions)
- trehalose biosynthesis I (4 reactions)
- trehalose biosynthesis II (3 reactions)
- trehalose biosynthesis III (2 reactions)
- trehalose biosynthesis IV (1 reactions)
- trehalose biosynthesis V (5 reactions)
- trehalose biosynthesis VI (2 reactions)
- trehalose biosynthesis VII (2 reactions)